Text mining of the figure suggests these Homo sapiens genes: FGA, FGG, C3

Caption: Predicted regulatory pathway. Predicted regulatory pathway of FGA, FGG, SERPING1, and C3. FGA, fibrinogen alpha; FGG, fibrinogen gamma; SERPING1, Serpin family G member 1
Paper: Proteomic profiling of saliva reveals association of complement system with primary Sjögren's syndrome. Mingde Li, et al. Immun Inflamm Dis. 2021 Dec;9(4):1724-1739. PMC8589410, F10
Pathway figure: Proteomic profiling of saliva reveals association of complement system with primary Sjögren's syndrome
